Relations of Homo sapiens GRIA4 in Comparative Toxicogenomics Database, through Pathway Commons
This database curates links between chemicals and genes. Its gene-to-gene pairs are inferred by rule, often only because both genes are linked to the same chemical, so the cited papers may not show a direct effect.

GRIA4 has its expression controlled by NOG [PMID 27188386].
GRIA4 is affected by N(alpha)-methyl-L-tryptophan [PMID 31054353]; aflatoxin B1 [PMID 27153756]; all-trans-retinoic acid [PMID 21934132]; aristolochic acid A [PMID 33212167]; arsenite(3-) [PMID 23974009]; benzo[a]pyrene [PMID 27901495, 30157460]; bisphenol A [PMID 29275510]; dorsomorphin [PMID 27188386]; folic acid [PMID 21867686]; fonofos [PMID 22847954]; parathion [PMID 22847954]; terbufos [PMID 22847954]; testosterone [PMID 33359661]; thalidomide [PMID 32756504]; trichostatin A [PMID 24935251]; valproic acid [PMID 23179753, 24383497, 24935251, 25979313, 27188386, 28001369 and 1 more]; vorinostat [PMID 27188386].